Curated chemical-gene interactions, Comparative Toxicogenomics Database
Organism: Gallus gallus

The compound results in increased expression of mRNA:
- ALAS1 (PMID 9222176)

Compound: Lamotrigine (MeSH D000077213)
